A glycan

Properties:
- Mass: 1851.7 (Asn)
- Composition: (GalNAc)2 (GlcNAc)4 (LFuc)1 (Man)3 (Asn)1

Pathways:
- Various types of N-glycan biosynthesis (map00513)
- Metabolic pathways (map01100)

Classification:
- Glycan epitopes [br08111.html]

This glycan is (GalNAc)2 (GlcNAc)4 (LFuc)1 (Man)3 (Asn)1.
KEGG glycan G11000

Cross-references:
- CCSD
- GlyTouCan: G85542KD
- JCGGDB: JCGG-STR029457
